daphnetin modification

Organisms with evidence: Populus trichocarpa, Daphne odora, Fragaria, Populus deltoides, Secale cereale
Source: PlantCyc 17.0

Identifier: PWY-7055
Pathway class: Coumarins Biosynthesis
Linked pathways: daphnetin -> daphnin interconversion
Expected taxonomic range: Spermatophyta
References: PMID 18487633, 12480941, 10403826

Summary:
Simple hydroxylated and methoxylated coumarins are widely distributed in plants as well as in microorganisms and animals. Contrary to that the more complex coumarins (e.g. bicoumarins) are often highly specific for certain plant families with only limited knowledge about their metabolic scope or physiological functions. Among the estimated 1000 natural occurring coumarins so far only a minority could be linked to metabolic activities in plants such as growth and development processes, or acting as peroxyl radical scavengers [PMID 12480941] and defense agents. Daphnetin (7,8-dihydroxycoumarin), the aglycone of daphnin, has been first isolated and characterized in Hydrangea macrophylla and later on shown to be present in other plant families as well (e.g. ). Daphnetin has been reported to undergo a variety of metabolic modifications. Besides position specific glycosylation in ring position 3 ([PMID 18487633]), 4 (), 7 () and 8 ( () daphnetin was also the exclusive substrate for a O-methyltransferase forming 7-hydroxy-8-methoxycoumarin (hydrangetin) ([PMID 12480941]). Interestingly, daphnetin had also been reported as a protein kinase inhibitor ([PMID 10403826]). The fact that its methoxylation modulated the kinase inhibition and as a result influenced cold acclimation and photosystem II excitation pressure in rye ([PMID 12480941]) has been discussed as a hormone-like signaling event () which has not been reported for coumarins before.

Reaction steps:
1. UDP-α-D-glucose + daphnetin => UDP + 3-O-β-D-glucosyl-daphnetin + H+ (EC 2.4.1.91; RXN-13452)
   enzyme: flavonol 3-O-glucosyltransferase [Lotus japonicus], encoded by LjContig00081g0009728, Lj6g0021042, LjContig00081g0028042
   enzyme: Glyma.09G082900 [Glycine max], encoded by Glyma.09G082900
   enzyme: Glyma.02G309800 [Glycine max], encoded by Glyma.02G309800
   enzyme: flavonol 3-O-glucosyltransferase [Fragaria], encoded by FaGT6; evidence: PMID 18487633. Note: A flavonol-O-glucosyltransferase (FaGT6) was cloned from Fragaria x ananassa, heterologously expressed as GST-fusion proteins in E. coli and purified to homogeneity. The resulting glucosyltransferase was characterized as multi-substrate glucosyltransferase being able to convert a broad substrate spectrum such as flavonoids and hydroxycoumarins (esculetin, daphnetin, scopoletin) to their corresponding 3-O-glucosides.
2. S-adenosyl-L-methionine + daphnetin => S-adenosyl-L-homocysteine + 7-hydroxy-8-methoxycoumarin + H+ (EC 2.1.1; RXN-13448)
   enzyme: daphnetin 8-O-methyltransferase [Secale cereale], encoded by ScOMT1; evidence: PMID 12480941. Note: A O-methyltransferase (ScOMT1) was cloned from Secale cereale, heterologously expressed as GST-fusion protein in E. coli and partially purified. The recombinant protein expressed exclusive specificity for daphnetin and methoxylated specifically the 8-O--ring position of daphnetin yielding 7-hydroxy-8-methoxycoumarin (hydrangetin). The expression of the ScOMT1 gene is enhanced by low temperature and under high light conditions. This methylation step on the known protein kinase inhibitor daphnetin has been proposed to influence signaling pathways triggered by low-temperature and/or oxidative stress.
   enzyme: esculetin-O-methyltransferase (multi-functional) [Populus deltoides], encoded by POMT-9; evidence: PMID 16717435. Note: The O-methyltransferase cloned from Populus deltoides (TIGR accession no. TC22004), expressed as GST-fusion protein in E. coli and purified to homogeneity methylated various phenylpropanoids such as quercetin, caffeic acid, esculetin and daphnetin. This O-methyltransferase was able to produce three different methylated products when esculetin was used as a substrate, i.e. scopoletin, isoscopoletin and the double-methylated scoparone. The metabolic accumulation and degradation pattern over time of scopoletin, isoscopoletin and scoparone indicated that scoparone was produced via isoscopoletin and did not use scopoletin as an intermediate.
3. UDP-α-D-glucose + daphnetin => UDP + 4-O-β-D-glucosyl-daphnetin + H+ (EC 2.4.1.126; RXN-13450)
   enzyme: daphnetin 4-O-β-glucosyltransferase [Solanum lycopersicum], gene not recorded (protein hydroxycinnamate-4-O-β-glucosyltransferase). Note: A glucosyltransferase specifically glucosylating the 4-O- ring position of cinnamic acids but also showing a multi-substrate characteristics by catalyzing the 4-O-glucosylation of kaempferol, quercetin, esculetin, daphnetin and scopoletin was partially purified from Solanum lycopersicum. The enzyme exhibited a dual activity, glucosylation and glucose ester formation, which operated with optimal efficiency at different pH (6.8 vs 7.5).
4. daphnetin + D-glucopyranose => daphnetin-8-glucoside + H2O (EC 2.4.1; RXN-13454)
   enzyme: daphnin transglucosylase (8-O-glucosyltransferase activity) [Daphne odora], gene not recorded; activated by D-glucono-1,5-lactone, Hg2+; inhibited by Cu2+. Note: The daphnin transglucosylase was partially purified from flowers of Daphne odora and shown to possess dual enzyme activities, i.e. β-glucosidase activity and transglucosylase activity (this enzyme). Both enzymatic activities are very substrate specific; the hydrolytic reaction can only utilize coumarin glucosides that are further metabolized in the following transglucosylation reaction which when daphnin is used as substrate produces the irreversible formation of daphnetin-8-glucoside. The 8-O-glucosylation catalyzed by the transglucosylase was of the low-energy type, i.e. no high energy sugar donors like UDP-glucose was necessary to carry out the glucosylation reaction which utilizes the β-D-glucose released from daphnin by the β-glucosidase acitivity of the daphnin transglucosylase. The pH optimum for the 8-O-glucosyltransferase activity shifted from pH 5.3 (β-glucosidase optimum) to pH 6.3.

Genes (8): LjContig00081g0009728, Glyma.09G082900, Lj6g0021042, Glyma.02G309800, LjContig00081g0028042, FaGT6, ScOMT1, POMT-9
